Pathway: L-serine biosynthesis
Organism: Buchnera aphidicola subsp. Cinara cedri (strain Cc)

Class: Amino-acid biosynthesis

Sub-pathway: L-serine from 3-phospho-D-glycerate
Step 2 of 3: Phosphoserine aminotransferase, gene serC (BCc_192), UniProt Q057N5, EC 2.6.1.52
  O-phospho-L-serine + 2-oxoglutarate = 3-phosphooxypyruvate + L-glutamate [RHEA:14329]
  4-(phosphooxy)-L-threonine + 2-oxoglutarate = (R)-3-hydroxy-2-oxo-4-phosphooxybutanoate + L-glutamate [RHEA:16573]
  Cofactors: pyridoxal 5'-phosphate
  Location: Cytoplasm
  Evidence for the pathway: by sequence model
